Pathway figure: Model of Aly1- and Aly2-dependent, nutrient-regulated, Gap1 trafficking
Paper: α-Arrestins Aly1 and Aly2 Regulate Intracellular Trafficking in Response to Nutrient Signaling. Allyson F. O'Donnell, et al. Mol Biol Cell. 2010 Oct 15;21(20):3552-3566. PMC2954120, F9

Caption: Model of Aly1- and Aly2-dependent, nutrient-regulated, Gap1 trafficking. Under nitrogen replete conditions, the majority of Gap1 is trafficked from the TGN to the endosome/vacuole without ever transiting the PM; Aly1/Aly2-dependent endosomal recycling of Gap1 is reduced, but contributes to overall Gap1 levels by diverting a portion of the permease from the endosome/vacuolar pathway. Npr1 is inactive. Under nitrogen starvation conditions, newly synthesized Gap1 transits from the TGN to PM, and Gap1 recycling from endosomal compartments is up-regulated. Npr1 is active. Aly1 and Aly2 mediate trafficking of Gap1 from endosomal compartments back to the TGN and/or the PM through two distinct pathways. Aly2 requires AP-1, Lst4, and Npr1 to mediate Gap1 recycling, and is proposed to operate in endosome-to-TGN trafficking based on the known activities of Lst4 and AP-1 in this interval. Aly1 functions independently of known recycling factors and may regulate Gap1 recycling from endosomes through multiple pathways that either go to the TGN and/or directly back to the PM. Black lines denote Gap1 trafficking paths, with thicker lines indicating the predominant trafficking pathways in that nutrient condition.
